Candidate Homo sapiens genes, from OCR of the figure and alias matching: PIN1, PC, INS

Caption: Uncovering iron imbalance and inositol metabolism disruption: insights from the yeast model of N88S seipinopathy. In this model system, there is an accumulation of PA associated with derepressed INO1 expression, along with reduced protein levels of key enzymes in the phospholipid biosynthetic pathway. This dysregulation is accompanied by an increase in triglyceride (TG) levels in cells expressing the N88S mutation. Whereas WT cells normally upregulate CTH2 and FET3 expression during the diauxic shift, responding to increased iron demand, cells expressing N88S seipin exhibit impaired Aft1p/Aft2p transcriptional activity, leading to reduced levels of iron transport and storage proteins such as Fit1p, Arn1p, Arn2p, and Hmx1p. This results in iron dyshomeostasis, particularly under iron-deficient conditions. The activation of the stress response via transcription factors Msn2p/Msn4p may provide an adaptive mechanism to better manage iron deficiency during the transition to the post-diauxic shift. This adaptation potentially allows cells to bypass the reduced function of Aft1p/Aft2p on the iron regulon, thereby enhancing iron assimilation through the reductive pathway. This pathway involves the reduction of ferric to ferrous ions and the protein complex formed by the Ftr1p transporter and the Fet3p ferroxidase. Moreover, we propose that FET3 expression is linked to potential disruptions in Fe-S cluster activity and/or assembly in cells carrying the N88S seipin mutation. This is supported by the observed reduction in aconitase activity, which relies on an intact [4Fe-4S] cluster for full functionality. Our findings indicate that human N88S seipinopathy might be both a proteinopathy and a lipidopathy, with disruption in inositol and lipid metabolism playing a significant role in triggering the ER stress response. Furthermore, the resulting iron imbalance may impair various cellular functions, including antioxidant mechanisms like catalase, and could contribute to the progression of neurodegenerative traits observed in human disease. Images were generated using bioRender. Green and red indicates upregulated and downregulated, respectively
Paper: N88S seipin-related seipinopathy is a lipidopathy associated with loss of iron homeostasis. Mariana O. Ribeiro, et al. Cell Commun Signal. 2025;23(NA). PMC11706183, F8
Pathway figure: Uncovering iron imbalance and inositol metabolism disruption: insights from the yeast model of N88S seipinopathy
